Topotecan (part 4 of 10)
Rattus norvegicus, Comparative Toxicogenomics Database, MeSH D019772

- [Oxaliplatin co-treated with Topotecan] results in decreased expression of ELP2 mRNA (PMID 25729387)
- [Oxaliplatin co-treated with Topotecan] results in decreased expression of ELP4 mRNA (PMID 25729387)
- [Oxaliplatin co-treated with Topotecan] results in decreased expression of EMB mRNA (PMID 25729387)
- [Oxaliplatin co-treated with Topotecan] results in increased expression of EMCN mRNA (PMID 25729387)
- [Oxaliplatin co-treated with Topotecan] results in decreased expression of EMG1 mRNA (PMID 25729387)
- [Oxaliplatin co-treated with Topotecan] results in increased expression of EMID1 mRNA (PMID 25729387)
- [Oxaliplatin co-treated with Topotecan] results in increased expression of EMILIN1 mRNA (PMID 25729387)
- [Oxaliplatin co-treated with Topotecan] results in decreased expression of EML4 mRNA (PMID 25729387)
- [Oxaliplatin co-treated with Topotecan] results in increased expression of EMP1 mRNA (PMID 25729387)
- [Oxaliplatin co-treated with Topotecan] results in increased expression of ENAH mRNA (PMID 25729387)
- [Oxaliplatin co-treated with Topotecan] results in increased expression of ENC1 mRNA (PMID 25729387)
- [Oxaliplatin co-treated with Topotecan] results in increased expression of ENG mRNA (PMID 25729387)
- [Oxaliplatin co-treated with Topotecan] results in decreased expression of ENKD1 mRNA (PMID 25729387)
- [Oxaliplatin co-treated with Topotecan] results in increased expression of ENO3 mRNA (PMID 25729387)
- [Oxaliplatin co-treated with Topotecan] results in decreased expression of ENPP1 mRNA (PMID 25729387)
- [Oxaliplatin co-treated with Topotecan] results in decreased expression of ENTREP1 mRNA (PMID 25729387)
- [Oxaliplatin co-treated with Topotecan] results in increased expression of ENTREP3 mRNA (PMID 25729387)
- [Oxaliplatin co-treated with Topotecan] results in increased expression of EOLA2 mRNA (PMID 25729387)
- [Oxaliplatin co-treated with Topotecan] results in decreased expression of EP300 mRNA (PMID 25729387)
- [Oxaliplatin co-treated with Topotecan] results in decreased expression of EPB41L2 mRNA (PMID 25729387)
- [Oxaliplatin co-treated with Topotecan] results in increased expression of EPB41L4B mRNA (PMID 25729387)
- [Oxaliplatin co-treated with Topotecan] results in decreased expression of EPB42 mRNA (PMID 25729387)
- [Topotecan co-treated with Oxaliplatin] results in decreased expression of EPB42 mRNA (PMID 25729387)
- [Oxaliplatin co-treated with Topotecan] results in decreased expression of EPC2 mRNA (PMID 25729387)
- [Oxaliplatin co-treated with Topotecan] results in increased expression of EPHX1 mRNA (PMID 25729387)
- [Oxaliplatin co-treated with Topotecan] results in increased expression of EPN2 mRNA (PMID 25729387)
- [Oxaliplatin co-treated with Topotecan] results in decreased expression of EPOR mRNA (PMID 25729387)
- [Oxaliplatin co-treated with Topotecan] results in decreased expression of EPRS1 mRNA (PMID 25729387)
- [Oxaliplatin co-treated with Topotecan] results in decreased expression of EPS8 mRNA (PMID 25729387)
- [Oxaliplatin co-treated with Topotecan] results in decreased expression of ERBIN mRNA (PMID 25729387)
- [Oxaliplatin co-treated with Topotecan] results in decreased expression of ERCC6L mRNA (PMID 25729387)
- [Oxaliplatin co-treated with Topotecan] results in decreased expression of ERH mRNA (PMID 25729387)
- [Oxaliplatin co-treated with Topotecan] results in decreased expression of ERI2 mRNA (PMID 25729387)
- [Oxaliplatin co-treated with Topotecan] results in increased expression of ERRFI1 mRNA (PMID 25729387)
- [Oxaliplatin co-treated with Topotecan] results in increased expression of ESAM mRNA (PMID 25729387)
- [Oxaliplatin co-treated with Topotecan] results in decreased expression of ESD mRNA (PMID 25729387)
- [Oxaliplatin co-treated with Topotecan] results in decreased expression of ESPL1 mRNA (PMID 25729387)
- [Oxaliplatin co-treated with Topotecan] results in decreased expression of ETFBKMT mRNA (PMID 25729387)
- [Oxaliplatin co-treated with Topotecan] results in increased expression of ETL4 mRNA (PMID 25729387)
- [Oxaliplatin co-treated with Topotecan] results in decreased expression of ETS1 mRNA (PMID 25729387)
- [Oxaliplatin co-treated with Topotecan] results in increased expression of ETS2 mRNA (PMID 25729387)
- [Oxaliplatin co-treated with Topotecan] results in decreased expression of ETV1 mRNA (PMID 25729387)
- [Oxaliplatin co-treated with Topotecan] results in increased expression of ETV3 mRNA (PMID 25729387)
- [Oxaliplatin co-treated with Topotecan] results in increased expression of EVI2A mRNA (PMID 25729387)
- [Oxaliplatin co-treated with Topotecan] results in decreased expression of EVI5 mRNA (PMID 25729387)
- [Oxaliplatin co-treated with Topotecan] results in increased expression of EWSR1 mRNA (PMID 25729387)
- [Oxaliplatin co-treated with Topotecan] results in decreased expression of EXO1 mRNA (PMID 25729387)
- [Oxaliplatin co-treated with Topotecan] results in decreased expression of EXOC2 mRNA (PMID 25729387)
- [Oxaliplatin co-treated with Topotecan] results in increased expression of EXOC3L2 mRNA (PMID 25729387)
- [Oxaliplatin co-treated with Topotecan] results in decreased expression of EXOC4 mRNA (PMID 25729387)
- [Oxaliplatin co-treated with Topotecan] results in decreased expression of EXOC6 mRNA (PMID 25729387)
- [Oxaliplatin co-treated with Topotecan] results in decreased expression of EXOSC7 mRNA (PMID 25729387)
- [Oxaliplatin co-treated with Topotecan] results in decreased expression of EXOSC8 mRNA (PMID 25729387)
- [Oxaliplatin co-treated with Topotecan] results in decreased expression of EXT1 mRNA (PMID 25729387)
- [Oxaliplatin co-treated with Topotecan] results in decreased expression of EZH2 mRNA (PMID 25729387)
- [Oxaliplatin co-treated with Topotecan] results in increased expression of F11R mRNA (PMID 25729387)
- [Oxaliplatin co-treated with Topotecan] results in increased expression of F2R mRNA (PMID 25729387)
- [Oxaliplatin co-treated with Topotecan] results in increased expression of F2RL2 mRNA (PMID 25729387)
- [Oxaliplatin co-treated with Topotecan] results in increased expression of F2RL3 mRNA (PMID 25729387)
- [Oxaliplatin co-treated with Topotecan] results in increased expression of FABP4 mRNA (PMID 25729387)
- [Oxaliplatin co-treated with Topotecan] results in decreased expression of FADS1 mRNA (PMID 25729387)
- [Oxaliplatin co-treated with Topotecan] results in decreased expression of FADS2 mRNA (PMID 25729387)
- [Oxaliplatin co-treated with Topotecan] results in increased expression of FADS3 mRNA (PMID 25729387)
- [Oxaliplatin co-treated with Topotecan] results in decreased expression of FAF1 mRNA (PMID 25729387)
- [Oxaliplatin co-treated with Topotecan] results in decreased expression of FAM107B mRNA (PMID 25729387)
- [Oxaliplatin co-treated with Topotecan] results in increased expression of FAM114A1 mRNA (PMID 25729387)
- [Oxaliplatin co-treated with Topotecan] results in decreased expression of FAM117A mRNA (PMID 25729387)
- [Oxaliplatin co-treated with Topotecan] results in decreased expression of FAM136A mRNA (PMID 25729387)
- [Oxaliplatin co-treated with Topotecan] results in increased expression of FAM167B mRNA (PMID 25729387)
- [Oxaliplatin co-treated with Topotecan] results in decreased expression of FAM174A mRNA (PMID 25729387)
- [Oxaliplatin co-treated with Topotecan] results in increased expression of FAM184A mRNA (PMID 25729387)
- [Oxaliplatin co-treated with Topotecan] results in decreased expression of FAM193A mRNA (PMID 25729387)
- [Oxaliplatin co-treated with Topotecan] results in decreased expression of FAM20C mRNA (PMID 25729387)
- [Oxaliplatin co-treated with Topotecan] results in decreased expression of FAM210B mRNA (PMID 25729387)
- [Oxaliplatin co-treated with Topotecan] results in increased expression of FAM43A mRNA (PMID 25729387)
- [Oxaliplatin co-treated with Topotecan] results in decreased expression of FAM53B mRNA (PMID 25729387)
- [Oxaliplatin co-treated with Topotecan] results in decreased expression of FAM72A mRNA (PMID 25729387)
- [Oxaliplatin co-treated with Topotecan] results in decreased expression of FAM83D mRNA (PMID 25729387)
- [Oxaliplatin co-treated with Topotecan] results in decreased expression of FANCD2 mRNA (PMID 25729387)
- [Oxaliplatin co-treated with Topotecan] results in decreased expression of FARS2 mRNA (PMID 25729387)
- [Oxaliplatin co-treated with Topotecan] results in decreased expression of FASTKD5 mRNA (PMID 25729387)
- [Oxaliplatin co-treated with Topotecan] results in increased expression of FAT1 mRNA (PMID 25729387)
- [Oxaliplatin co-treated with Topotecan] results in increased expression of FBLIM1 mRNA (PMID 25729387)
- [Oxaliplatin co-treated with Topotecan] results in increased expression of FBLN5 mRNA (PMID 25729387)
- [Oxaliplatin co-treated with Topotecan] results in increased expression of FBN1 mRNA (PMID 25729387)
- [Oxaliplatin co-treated with Topotecan] results in increased expression of FBN2 mRNA (PMID 25729387)
- [Oxaliplatin co-treated with Topotecan] results in decreased expression of FBXO11 mRNA (PMID 25729387)
- [Oxaliplatin co-treated with Topotecan] results in decreased expression of FBXO3 mRNA (PMID 25729387)
- [Oxaliplatin co-treated with Topotecan] results in decreased expression of FBXO30 mRNA (PMID 25729387)
- [Oxaliplatin co-treated with Topotecan] results in decreased expression of FBXO33 mRNA (PMID 25729387)
- [Oxaliplatin co-treated with Topotecan] results in decreased expression of FBXO34 mRNA (PMID 25729387)
- [Oxaliplatin co-treated with Topotecan] results in decreased expression of FBXO5 mRNA (PMID 25729387)
- [Oxaliplatin co-treated with Topotecan] results in decreased expression of FBXW11 mRNA (PMID 25729387)
- [Oxaliplatin co-treated with Topotecan] results in increased expression of FCGR1A mRNA (PMID 25729387)
- [Oxaliplatin co-treated with Topotecan] results in increased expression of FCGR3A mRNA (PMID 25729387)
- [Oxaliplatin co-treated with Topotecan] results in decreased expression of FCHO2 mRNA (PMID 25729387)
- [Oxaliplatin co-treated with Topotecan] results in decreased expression of FCHSD2 mRNA (PMID 25729387)
- [Oxaliplatin co-treated with Topotecan] results in increased expression of FCMR mRNA (PMID 25729387)
- [Oxaliplatin co-treated with Topotecan] results in decreased expression of FCNB mRNA (PMID 25729387)
- [Oxaliplatin co-treated with Topotecan] results in decreased expression of FCRLA mRNA (PMID 25729387)
- [Oxaliplatin co-treated with Topotecan] results in decreased expression of FEN1 mRNA (PMID 25729387)
- [Oxaliplatin co-treated with Topotecan] results in increased expression of FERMT2 mRNA (PMID 25729387)
- [Oxaliplatin co-treated with Topotecan] results in increased expression of FEZ2 mRNA (PMID 25729387)
- [Oxaliplatin co-treated with Topotecan] results in increased expression of FGF7 mRNA (PMID 25729387)
- [Oxaliplatin co-treated with Topotecan] results in increased expression of FGFR1 mRNA (PMID 25729387)
- [Oxaliplatin co-treated with Topotecan] results in increased expression of FGFR2 mRNA (PMID 25729387)
- [Oxaliplatin co-treated with Topotecan] results in increased expression of FGL2 mRNA (PMID 25729387)
- [Oxaliplatin co-treated with Topotecan] results in decreased expression of FHDC1 mRNA (PMID 25729387)
- [Oxaliplatin co-treated with Topotecan] results in increased expression of FHL1 mRNA (PMID 25729387)
- [Oxaliplatin co-treated with Topotecan] results in increased expression of FHL2 mRNA (PMID 25729387)
- [Oxaliplatin co-treated with Topotecan] results in increased expression of FHL3 mRNA (PMID 25729387)
- [Oxaliplatin co-treated with Topotecan] results in increased expression of FHOD1 mRNA (PMID 25729387)
- [Oxaliplatin co-treated with Topotecan] results in increased expression of FILIP1L mRNA (PMID 25729387)
- [Oxaliplatin co-treated with Topotecan] results in increased expression of FKBP10 mRNA (PMID 25729387)
- [Oxaliplatin co-treated with Topotecan] results in increased expression of FKBP14 mRNA (PMID 25729387)
- [Oxaliplatin co-treated with Topotecan] results in increased expression of FKBP1A mRNA (PMID 25729387)
- [Oxaliplatin co-treated with Topotecan] results in decreased expression of FKBP5 mRNA (PMID 25729387)
- [Oxaliplatin co-treated with Topotecan] results in increased expression of FKBP7 mRNA (PMID 25729387)
- [Oxaliplatin co-treated with Topotecan] results in increased expression of FKBP9 mRNA (PMID 25729387)
- [Oxaliplatin co-treated with Topotecan] results in decreased expression of FLI1 mRNA (PMID 25729387)
- [Oxaliplatin co-treated with Topotecan] results in decreased expression of FMNL2 mRNA (PMID 25729387)
- [Oxaliplatin co-treated with Topotecan] results in increased expression of FMO1 mRNA (PMID 25729387)
- [Oxaliplatin co-treated with Topotecan] results in increased expression of FMO3 mRNA (PMID 25729387)
- [Oxaliplatin co-treated with Topotecan] results in decreased expression of FN1 mRNA (PMID 25729387)
- [Oxaliplatin co-treated with Topotecan] results in decreased expression of FN3K mRNA (PMID 25729387)
- [Oxaliplatin co-treated with Topotecan] results in decreased expression of FN3KRP mRNA (PMID 25729387)
- [Oxaliplatin co-treated with Topotecan] results in decreased expression of FNDC3B mRNA (PMID 25729387)
- [Oxaliplatin co-treated with Topotecan] results in decreased expression of FNTB mRNA (PMID 25729387)
- [Oxaliplatin co-treated with Topotecan] results in increased expression of FOLR2 mRNA (PMID 25729387)
- [Oxaliplatin co-treated with Topotecan] results in increased expression of FOS mRNA (PMID 25729387)
- [Oxaliplatin co-treated with Topotecan] results in increased expression of FOSL1 mRNA (PMID 25729387)
- [Oxaliplatin co-treated with Topotecan] results in decreased expression of FOXJ3 mRNA (PMID 25729387)
- [Oxaliplatin co-treated with Topotecan] results in decreased expression of FOXM1 mRNA (PMID 25729387)
- [Oxaliplatin co-treated with Topotecan] results in decreased expression of FOXN3 mRNA (PMID 25729387)
- [Oxaliplatin co-treated with Topotecan] results in decreased expression of FOXP1 mRNA (PMID 25729387)
- [Oxaliplatin co-treated with Topotecan] results in increased expression of FPGS mRNA (PMID 25729387)
- [Oxaliplatin co-treated with Topotecan] affects the expression of FRMD6 mRNA (PMID 25729387)
- [Oxaliplatin co-treated with Topotecan] results in decreased expression of FRRS1 mRNA (PMID 25729387)
- [Oxaliplatin co-treated with Topotecan] results in decreased expression of FRS2 mRNA (PMID 25729387)
- [Oxaliplatin co-treated with Topotecan] results in decreased expression of FRY mRNA (PMID 25729387)
- [Oxaliplatin co-treated with Topotecan] results in increased expression of FST mRNA (PMID 25729387)
- [Oxaliplatin co-treated with Topotecan] results in increased expression of FSTL1 mRNA (PMID 25729387)
- [Oxaliplatin co-treated with Topotecan] results in decreased expression of FTO mRNA (PMID 25729387)
- [Oxaliplatin co-treated with Topotecan] results in decreased expression of FUBP1 mRNA (PMID 25729387)
- [Oxaliplatin co-treated with Topotecan] results in decreased expression of FUBP3 mRNA (PMID 25729387)
- [Oxaliplatin co-treated with Topotecan] results in decreased expression of FUT2 mRNA (PMID 25729387)
- [Oxaliplatin co-treated with Topotecan] results in decreased expression of FUT8 mRNA (PMID 25729387)
- [Oxaliplatin co-treated with Topotecan] results in decreased expression of FXN mRNA (PMID 25729387)
- [Oxaliplatin co-treated with Topotecan] results in increased expression of FYCO1 mRNA (PMID 25729387)
- [Oxaliplatin co-treated with Topotecan] results in decreased expression of FYN mRNA (PMID 25729387)
- [Oxaliplatin co-treated with Topotecan] results in increased expression of FYTTD1 mRNA (PMID 25729387)
- [Oxaliplatin co-treated with Topotecan] results in increased expression of FZD7 mRNA (PMID 25729387)
- [Oxaliplatin co-treated with Topotecan] results in increased expression of G0S2 mRNA (PMID 25729387)
- [Oxaliplatin co-treated with Topotecan] results in decreased expression of G2E3 mRNA (PMID 25729387)
- [Oxaliplatin co-treated with Topotecan] results in increased expression of GABARAPL1 mRNA (PMID 25729387)
- [Oxaliplatin co-treated with Topotecan] results in increased expression of GABBR1 mRNA (PMID 25729387)
- [Oxaliplatin co-treated with Topotecan] results in increased expression of GADD45A mRNA (PMID 25729387)
- [Oxaliplatin co-treated with Topotecan] results in increased expression of GADD45B mRNA (PMID 25729387)
- [Oxaliplatin co-treated with Topotecan] results in increased expression of GADD45G mRNA (PMID 25729387)
- [Oxaliplatin co-treated with Topotecan] results in decreased expression of GALK2 mRNA (PMID 25729387)
- [Oxaliplatin co-treated with Topotecan] results in decreased expression of GALNT7 mRNA (PMID 25729387)
- [Oxaliplatin co-treated with Topotecan] results in decreased expression of GAPVD1 mRNA (PMID 25729387)
- [Oxaliplatin co-treated with Topotecan] results in decreased expression of GAR1 mRNA (PMID 25729387)
- [Oxaliplatin co-treated with Topotecan] results in decreased expression of GART mRNA (PMID 25729387)
- [Oxaliplatin co-treated with Topotecan] results in decreased expression of GAS5 mRNA (PMID 25729387)
- [Oxaliplatin co-treated with Topotecan] results in increased expression of GAS6 mRNA (PMID 25729387)
- [Oxaliplatin co-treated with Topotecan] results in decreased expression of GAS7 mRNA (PMID 25729387)
- [Oxaliplatin co-treated with Topotecan] results in increased expression of GASK1B mRNA (PMID 25729387)
- [Oxaliplatin co-treated with Topotecan] results in decreased expression of GATA1 mRNA (PMID 25729387)
- [Oxaliplatin co-treated with Topotecan] results in increased expression of GATA3 mRNA (PMID 25729387)
- [Oxaliplatin co-treated with Topotecan] results in decreased expression of GBE1 mRNA (PMID 25729387)
- [Oxaliplatin co-treated with Topotecan] results in increased expression of GBP2 mRNA (PMID 25729387)
- [Oxaliplatin co-treated with Topotecan] results in increased expression of GBP4 mRNA (PMID 25729387)
- [Oxaliplatin co-treated with Topotecan] results in decreased expression of GCC2 mRNA (PMID 25729387)
- [Oxaliplatin co-treated with Topotecan] results in decreased expression of GCH1 mRNA (PMID 25729387)
- [Oxaliplatin co-treated with Topotecan] results in decreased expression of GCLC mRNA (PMID 25729387)
- [Topotecan co-treated with Oxaliplatin] results in decreased expression of GCLC mRNA (PMID 25729387)
- [Oxaliplatin co-treated with Topotecan] results in decreased expression of GCLM mRNA (PMID 25729387)
- [Oxaliplatin co-treated with Topotecan] results in increased expression of GCNT2 mRNA (PMID 25729387)
- [Oxaliplatin co-treated with Topotecan] results in increased expression of GDF10 mRNA (PMID 25729387)
- [Oxaliplatin co-treated with Topotecan] results in increased expression of GDF15 mRNA (PMID 25729387)
- [Oxaliplatin co-treated with Topotecan] results in increased expression of GDPD2 mRNA (PMID 25729387)
- [Oxaliplatin co-treated with Topotecan] results in decreased expression of GEMIN2 mRNA (PMID 25729387)
- [Oxaliplatin co-treated with Topotecan] results in decreased expression of GEMIN6 mRNA (PMID 25729387)
- [Oxaliplatin co-treated with Topotecan] results in increased expression of GFER mRNA (PMID 25729387)
- [Oxaliplatin co-treated with Topotecan] results in decreased expression of GFI1 mRNA (PMID 25729387)
- [Oxaliplatin co-treated with Topotecan] results in increased expression of GGA2 mRNA (PMID 25729387)
- [Oxaliplatin co-treated with Topotecan] results in increased expression of GGCX mRNA (PMID 25729387)
- [Oxaliplatin co-treated with Topotecan] results in increased expression of GGT1 mRNA (PMID 25729387)
- [Oxaliplatin co-treated with Topotecan] results in increased expression of GGT5 mRNA (PMID 25729387)
- [Oxaliplatin co-treated with Topotecan] results in decreased expression of GGTA1 mRNA (PMID 25729387)
- [Oxaliplatin co-treated with Topotecan] results in increased expression of GHR mRNA (PMID 25729387)
- [Oxaliplatin co-treated with Topotecan] results in decreased expression of GID8 mRNA (PMID 25729387)
- [Oxaliplatin co-treated with Topotecan] results in decreased expression of GIGYF2 mRNA (PMID 25729387)
- [Oxaliplatin co-treated with Topotecan] results in increased expression of GIMAP4 mRNA (PMID 25729387)
- [Oxaliplatin co-treated with Topotecan] results in increased expression of GIMAP5 mRNA (PMID 25729387)
- [Oxaliplatin co-treated with Topotecan] results in decreased expression of GIN1 mRNA (PMID 25729387)
- [Oxaliplatin co-treated with Topotecan] results in decreased expression of GINM1 mRNA (PMID 25729387)
- [Oxaliplatin co-treated with Topotecan] results in decreased expression of GINS1 mRNA (PMID 25729387)
- [Oxaliplatin co-treated with Topotecan] results in decreased expression of GINS3 mRNA (PMID 25729387)
- [Oxaliplatin co-treated with Topotecan] results in increased expression of GJA1 mRNA (PMID 25729387)
- [Oxaliplatin co-treated with Topotecan] results in increased expression of GJB2 mRNA (PMID 25729387)
- [Oxaliplatin co-treated with Topotecan] results in decreased expression of GKAP1 mRNA (PMID 25729387)
- [Oxaliplatin co-treated with Topotecan] results in decreased expression of GLCCI1 mRNA (PMID 25729387)
- [Oxaliplatin co-treated with Topotecan] results in decreased expression of GLI4 mRNA (PMID 25729387)
- [Oxaliplatin co-treated with Topotecan] results in decreased expression of GLO1 mRNA (PMID 25729387)
- [Oxaliplatin co-treated with Topotecan] results in decreased expression of GLOD5 mRNA (PMID 25729387)
- [Oxaliplatin co-treated with Topotecan] results in decreased expression of GMNN mRNA (PMID 25729387)
- [Oxaliplatin co-treated with Topotecan] results in increased expression of GMPR mRNA (PMID 25729387)
- [Oxaliplatin co-treated with Topotecan] results in decreased expression of GMPS mRNA (PMID 25729387)
- [Oxaliplatin co-treated with Topotecan] results in increased expression of GNB5 mRNA (PMID 25729387)
- [Oxaliplatin co-treated with Topotecan] results in increased expression of GNG11 mRNA (PMID 25729387)
- [Oxaliplatin co-treated with Topotecan] results in increased expression of GNGT2 mRNA (PMID 25729387)
- [Oxaliplatin co-treated with Topotecan] results in decreased expression of GOLGA4 mRNA (PMID 25729387)
- [Oxaliplatin co-treated with Topotecan] results in increased expression of GOLM1 mRNA (PMID 25729387)
- [Oxaliplatin co-treated with Topotecan] results in increased expression of GPC1 mRNA (PMID 25729387)
- [Oxaliplatin co-treated with Topotecan] results in decreased expression of GPCPD1 mRNA (PMID 25729387)
- [Oxaliplatin co-treated with Topotecan] results in decreased expression of GPHN mRNA (PMID 25729387)
- [Oxaliplatin co-treated with Topotecan] results in increased expression of GPIHBP1 mRNA (PMID 25729387)
- [Oxaliplatin co-treated with Topotecan] results in increased expression of GPM6B mRNA (PMID 25729387)
- [Oxaliplatin co-treated with Topotecan] results in increased expression of GPNMB mRNA (PMID 25729387)
- [Oxaliplatin co-treated with Topotecan] results in increased expression of GPR176 mRNA (PMID 25729387)
- [Oxaliplatin co-treated with Topotecan] results in increased expression of GPR182 mRNA (PMID 25729387)
- [Oxaliplatin co-treated with Topotecan] results in decreased expression of GPR19 mRNA (PMID 25729387)
- [Oxaliplatin co-treated with Topotecan] results in increased expression of GPR68 mRNA (PMID 25729387)
- [Oxaliplatin co-treated with Topotecan] results in decreased expression of GPR89B mRNA (PMID 25729387)
- [Oxaliplatin co-treated with Topotecan] results in decreased expression of GPSM2 mRNA (PMID 25729387)
- [Oxaliplatin co-treated with Topotecan] results in increased expression of GPX3 mRNA (PMID 25729387)
- [Oxaliplatin co-treated with Topotecan] results in increased expression of GPX7 mRNA (PMID 25729387)
- [Oxaliplatin co-treated with Topotecan] results in increased expression of GPX8 mRNA (PMID 25729387)
- [Oxaliplatin co-treated with Topotecan] results in decreased expression of GRAMD2B mRNA (PMID 25729387)
- [Oxaliplatin co-treated with Topotecan] results in decreased expression of GRB10 mRNA (PMID 25729387)
- [Oxaliplatin co-treated with Topotecan] results in increased expression of GRB14 mRNA (PMID 25729387)
- [Oxaliplatin co-treated with Topotecan] results in increased expression of GREM1 mRNA (PMID 25729387)
- [Oxaliplatin co-treated with Topotecan] results in decreased expression of GRK5 mRNA (PMID 25729387)
- [Oxaliplatin co-treated with Topotecan] results in decreased expression of GRPEL2 mRNA (PMID 25729387)
- [Oxaliplatin co-treated with Topotecan] results in decreased expression of GSK3B mRNA (PMID 25729387)
- [Oxaliplatin co-treated with Topotecan] results in increased expression of GSTA3 mRNA (PMID 25729387)
- [Oxaliplatin co-treated with Topotecan] results in decreased expression of GSTA4 mRNA (PMID 25729387)
- [Oxaliplatin co-treated with Topotecan] results in decreased expression of GSTCD mRNA (PMID 25729387)
- [Oxaliplatin co-treated with Topotecan] results in increased expression of GSTM2 mRNA (PMID 25729387)
- [Oxaliplatin co-treated with Topotecan] results in decreased expression of GSTM5 mRNA (PMID 25729387)
- [Oxaliplatin co-treated with Topotecan] results in increased expression of GSTT3 mRNA (PMID 25729387)
- [Oxaliplatin co-treated with Topotecan] results in decreased expression of GTDC1 mRNA (PMID 25729387)
- [Oxaliplatin co-treated with Topotecan] results in decreased expression of GTF2F2 mRNA (PMID 25729387)
- [Oxaliplatin co-treated with Topotecan] results in increased expression of GTF2IRD1 mRNA (PMID 25729387)
- [Oxaliplatin co-treated with Topotecan] results in decreased expression of GTPBP10 mRNA (PMID 25729387)
- [Oxaliplatin co-treated with Topotecan] results in increased expression of GTSE1 mRNA (PMID 25729387)
- [Oxaliplatin co-treated with Topotecan] results in increased expression of GUCY1A1 mRNA (PMID 25729387)
- [Oxaliplatin co-treated with Topotecan] results in increased expression of GUCY1B1 mRNA (PMID 25729387)
- [Oxaliplatin co-treated with Topotecan] results in decreased expression of GYPC mRNA (PMID 25729387)
- [Oxaliplatin co-treated with Topotecan] results in increased expression of GZMB mRNA (PMID 25729387)
- [Oxaliplatin co-treated with Topotecan] results in increased expression of GZMM mRNA (PMID 25729387)
- [Oxaliplatin co-treated with Topotecan] results in decreased expression of H1F0 mRNA (PMID 25729387)
- [Oxaliplatin co-treated with Topotecan] results in decreased expression of H1F10 mRNA (PMID 25729387)
- [Oxaliplatin co-treated with Topotecan] results in increased expression of H2AC25 mRNA (PMID 25729387)
- [Oxaliplatin co-treated with Topotecan] results in decreased expression of H2AX mRNA (PMID 25729387)
- [Oxaliplatin co-treated with Topotecan] results in decreased expression of H2AZ2 mRNA (PMID 25729387)
- [Oxaliplatin co-treated with Topotecan] results in increased expression of H3C7 mRNA (PMID 25729387)
- [Oxaliplatin co-treated with Topotecan] results in increased expression of H4C8 mRNA (PMID 25729387)
- [Oxaliplatin co-treated with Topotecan] results in decreased expression of HACD2 mRNA (PMID 25729387)
